Reaction: Cholesterol ester (from FULLR2) + Lysophosphatidylcholine (homo sapiens) = cholesterol + phosphatidylcholine(1+)
Not balanced or not checked.

The same reaction in each source database:
- BiGG: Lysophosphatidylcholine (homo sapiens) + Cholesterol ester (from FULLR2) = Chsterol c + Phosphatidylcholine (homo sapiens)

Names: Phosphatidylcholine:Sterol O-Acyltransferase; Lecithin-cholesterol acyltransferase

Source identifiers: BiGG HMR_0634, BiGG LCAT1e
MetaNetX MNXR101020
